MNXR172231: exo-alpha-sialidase

Reaction: N-acetylneuraminate (MNXM1106046) + GD1 (MNXM819695) = GT1 (MNXM819696) + H2O (WATER)
Not balanced or not checked.
EC numbers: 3.2.1.18 (exo-alpha-sialidase)

The same reaction in each source database:
- SABIO-RK 14344: H2O + GT1 = N-Acetylneuraminate + GD1
